One subsystem of iG2583_1286, a genome-scale metabolic model of Escherichia coli O55:H7 str. CB9615: 22 reactions and 23 genes.

1. Alanyl-tRNA synthetase, EC 6.1.1.7
   L-Alanine + ATP + TRNA(Ala) => L-Alanyl-tRNA(Ala) + AMP + Diphosphate  (cytosol)
   Genes: alaS
   MetaNetX MNXR95701

2. Arginyl-tRNA synthetase, EC 6.1.1.19
   L-Arginine + ATP + TRNA(Arg) => AMP + L-Arginyl-tRNA(Arg) + Diphosphate  (cytosol)
   Genes: argS
   KEGG R03646; MetaNetX MNXR95950

3. Asparaginyl-tRNA synthetase, EC 6.1.1.22
   L-Asparagine + ATP + TRNA Asn => AMP + L-Asparaginyl-tRNA(Asn) + Diphosphate  (cytosol)
   Genes: asnS
   KEGG R03648; MetaNetX MNXR96064

4. Aspartyl-tRNA synthetase, EC 6.1.1.12, 6.1.1.23
   L-Aspartate + ATP + TRNA(Asp) => AMP + L-Aspartyl-tRNA(Asp) + Diphosphate  (cytosol)
   Genes: aspS
   KEGG R05577; MetaNetX MNXR96101

5. Cysteinyl-tRNA synthetase, EC 6.1.1.16, 6.1.1.15
   ATP + L-Cysteine + TRNA(Cys) => AMP + L-Cysteinyl-tRNA(Cys) + Diphosphate  (cytosol)
   Genes: cysS
   KEGG R03650; MetaNetX MNXR97018

6. Glutaminyl-tRNA synthetase, EC 6.1.1.18
   ATP + L-Glutamine + TRNA(Gln) => AMP + L-Glutaminyl-tRNA(Gln) + Diphosphate  (cytosol)
   Genes: glnS
   KEGG R03652; MetaNetX MNXR100257

7. Glycyl-tRNA synthetase, EC 6.1.1.14
   ATP + Glycine + TRNA(Gly) => AMP + Glycyl-tRNA(Gly) + Diphosphate  (cytosol)
   Genes: glyS and glyQ
   KEGG R03654; MetaNetX MNXR100365

8. Histidyl-tRNA synthetase, EC 6.1.1.21
   ATP + L-Histidine + TRNA(His) => AMP + L-Histidyl-tRNA(His) + Diphosphate  (cytosol)
   Genes: hisS
   KEGG R03655; MetaNetX MNXR100643

9. Isoleucyl-tRNA synthetase, EC 6.1.1.5
   ATP + L-Isoleucine + TRNA(Ile) => AMP + L-Isoleucyl-tRNA(Ile) + Diphosphate  (cytosol)
   Genes: ileS
   KEGG R03656; MetaNetX MNXR100820

10. Leucyl-tRNA synthetase, EC 6.1.1.4
   ATP + L-Leucine + TRNA(Leu) => AMP + L-Leucyl-tRNA(Leu) + Diphosphate  (cytosol)
   Genes: leuS
   KEGG R03657; MetaNetX MNXR101053

11. Lysyl-tRNA synthetase, EC 6.1.1.6
   ATP + L-Lysine + TRNA(Lys) => AMP + L-Lysine-tRNA (Lys) + Diphosphate  (cytosol)
   Genes: lysS
   KEGG R03658; MetaNetX MNXR101264

12. Phenylalanyl-tRNA synthetase, EC 6.1.1.20
   ATP + L-Phenylalanine + TRNA(Phe) => AMP + L-Phenylalanyl-tRNA(Phe) + Diphosphate  (cytosol)
   Genes: pheT and pheS
   KEGG R03660; MetaNetX MNXR102634

13. Methionyl-tRNA synthetase, EC 6.1.1.10
   ATP + L-Methionine + TRNA(Met) => AMP + L-Methionyl-tRNA (Met) + Diphosphate  (cytosol)
   Genes: metG
   KEGG R03659; MetaNetX MNXR101488

14. Methionyl-tRNA formyltransferase, EC 2.1.2.9
   10-Formyltetrahydrofolate + L-Methionyl-tRNA (Met) => N-Formylmethionyl-tRNA + H+ + 5,6,7,8-Tetrahydrofolate  (cytosol)
   Genes: fmt
   KEGG R03940; MetaNetX MNXR99604

15. Prolyl-tRNA synthetase, EC 6.1.1.15
   ATP + L-Proline + TRNA(Pro) => AMP + Diphosphate + L-Prolyl-tRNA(Pro)  (cytosol)
   Genes: proS
   KEGG R03661; MetaNetX MNXR103208

16. Seryl-tRNA synthetase, EC 6.1.1.11
   ATP + L-Serine + TRNA(Ser) => AMP + Diphosphate + L-Seryl-tRNA(Ser)  (cytosol)
   Genes: serS
   KEGG R03662; MetaNetX MNXR104350

17. Seryl-tRNA synthetase (selenocystein), EC 6.1.1.11
   ATP + L-Serine + TRNA(SeCys) => AMP + Diphosphate + L-Seryl-tRNA(Sec)  (cytosol)
   Genes: serS
   MetaNetX MNXR104309

18. Selenocysteine synthase, EC 2.9.1.1
   Selenophosphate + L-Seryl-tRNA(Sec) => H+ + Phosphate + L-Selenocysteinyl-tRNA(Sec)  (cytosol)
   Genes: selA
   KEGG R08219; MetaNetX MNXR104314

19. Threonyl-tRNA synthetase, EC 6.1.1.3
   ATP + L-Threonine + TRNA(Thr) => AMP + Diphosphate + L-Threonyl-tRNA(Thr)  (cytosol)
   Genes: thrS
   KEGG R03663; MetaNetX MNXR104848

20. Tyrosyl-tRNA synthetase, EC 6.1.1.1
   ATP + TRNA(Tyr) + L-Tyrosine => AMP + Diphosphate + L-Tyrosyl-tRNA(Tyr)  (cytosol)
   Genes: tyrS
   KEGG R02918; MetaNetX MNXR105001

21. Tryptophanyl-tRNA synthetase, EC 6.1.1.2
   ATP + TRNA(Trp) + L-Tryptophan => AMP + Diphosphate + L-Tryptophanyl-tRNA(Trp)  (cytosol)
   Genes: trpS
   KEGG R03664; MetaNetX MNXR104948

22. Valyl-tRNA synthetase, EC 6.1.1.9
   ATP + TRNA(Val) + L-Valine => AMP + Diphosphate + L-Valyl-tRNA(Val)  (cytosol)
   Genes: valS
   KEGG R03665; MetaNetX MNXR105186

Genes: alaS, argS, asnS, aspS, cysS, glnS, glyS, glyQ, hisS, fmt, ileS, leuS, lysS, pheT, pheS, metG, proS, selA, serS, thrS, tyrS, trpS, valS

Subsystem: tRNA Charging